CDC42BPB (Homo sapiens): relations recorded in Comparative Toxicogenomics Database
Pathway Commons computed the links between genes from records about chemicals. Many just mean that two genes share a chemical or a treatment in the cited papers.

CDC42BPB has its expression controlled by INS [PMID 28628672].
CDC42BPB has its state changed by AQP7 [PMID 11972053, 32406909]; AQP9 [PMID 11972053, 19341753, 32406909]; AS3MT [PMID 28537708, 32406909]; CTSL [PMID 23968587, 32406909]; GSTO1 [PMID 16930657, 32406909]; PNP [PMID 12928150, 19248796, 32406909]; SLCO1B1 [PMID 16479312, 32406909].
CDC42BPB is affected by 2,2',4,4'-Tetrabromodiphenyl ether [PMID 31675489]; 2,4-dibromophenyl 2,4,6-tribromophenyl ether [PMID 31675489]; 3,3',5,5'-tetrabromobisphenol A [PMID 31675489]; 3-isobutyl-1-methyl-7H-xanthine [PMID 28628672]; Aflatoxin B2 alpha [PMID 30157460]; Arsenic [PMID 25304211]; FR900359 [PMID 37730182]; Lactic Acid [PMID 30851411]; N(alpha)-methyl-L-tryptophan [PMID 31054353]; Resveratrol [PMID 23557933]; Zinc deficiency [PMID 16979875]; all-trans-retinoic acid [PMID 33167477]; aristolochic acid A [PMID 33212167]; arsenite(3-) [PMID 32406909]; benzo[a]pyrene [PMID 30157460]; benzo[e]pyrene [PMID 30157460]; bisphenol A [PMID 31675489]; bisphenol F [PMID 28628672]; cadmium dichloride [PMID 24527689]; cobalt dichloride [PMID 19320972]; copper(II) sulfate [PMID 19549813]; coumarin [PMID 35688186]; coumestrol [PMID 19167446]; cyclosporin A [PMID 25562108]; dexamethasone [PMID 28628672].
CDC42BPB is affected by dicrotophos [PMID 28302478]; folic acid [PMID 21867686]; indometacin [PMID 28628672]; ivermectin [PMID 32959892]; levonorgestrel [PMID 19074003]; methapyrilene [PMID 30157460]; oxaliplatin [PMID 17762391]; perfluorohexanesulfonic acid [PMID 25812627]; perfluorononanoic acid [PMID 25812627]; sunitinib [PMID 31533062]; testosterone undecanoate [PMID 19074003]; urethane [PMID 28818685]; valproic acid [PMID 29154799].
CDC42BPB is in a complex with G3BP1.